Organism: Homo sapiens
Source: CollecTRI
Content: signed transcription factor to target gene interactions collected from curated and text-mined resources

Activated targets (1):
- VEGFA (vascular endothelial growth factor A): ExTRI, NTNU curated; PMID 22903062

Repressed targets (1):
- E2F1 (E2F transcription factor 1): TRRUST; PMID 18202719

Targets with no sign in the literature, counted as activated by default (1):
- CCND1 (cyclin D1): TRRUST; PMID 20068156

Transcription factor: E2F8 (E2F transcription factor 8)
